# ZNF397
Organism: Homo sapiens
Identifier: Q8NF99
Protein name: Zinc finger protein 397

Regulation collected from pathway and interaction resources:
- ATM (Serine-protein kinase ATM) acts on ZNF397 [SPIKE; PMID 17525332]
- Signalling regulators without a cited paper, each activates ZNF397: BTK, CDK5, FGFR2, MAP3K13 [Wang]
- AR (Androgen receptor) regulates transcription of ZNF397 [HTRIdb; PMID 20610535]
- Binding partners, no direction known: SCAND1 [HINT, HuRI, IntAct, Lit-BM-17; PMID 33961781, 20211142, 32296183, 26186194]; ZNF446 [HINT, HuRI, IntAct, Lit-BM-17; PMID 31403225, 33961781, 20211142, 31515488, 26186194]

Intercellular roles and location: intracellular